AGE-RAGE pathway obtained from the ShinyGo database indicating genes regulated by phytoconstituents of W
Network pharmacology and in-silico studies for molecular mechanisms of analgesic, anti-inflammatory and anti-arthritic effects of Withania somnifera (L.) Dunal phytoconstituents. Mukul S. Tambe, et al. J Ayurveda Integr Med. 2025;16(4). PMC12268575, F4

AGE-RAGE pathway obtained from the ShinyGo database indicating genes regulated by phytoconstituents of W. somnifera

Candidate Homo sapiens genes, from OCR of the figure and alias matching: SMAD3, SMAD4, SELE, MMP2, TNF, THBD, CASP3, STAT3, JAK2, PIN1, NPAT, CDK4, EGR1
